Reaction: diphosphate (MNXM11) + Pantoyl adenylate (MNXM168825) = 2 H(+) (MNXM1) + ATP (MNXM3) + (R)-pantoate (MNXM593)
Mass and charge balanced.
Compounds:
- diphosphate (MNXM11; chebi:33019), HO7P2, charge -3, SMILES [H]OP(=O)([O-])OP(=O)([O-])[O-]
- Pantoyl adenylate (MNXM168825; sabiorkM:21313), C16H24N5O10P, charge 0, SMILES CC(C)(CO)[C@@H](O)C(=O)OP(=O)(O)OC[C@H]1O[C@@H](N2C=NC3=C(N)N=CN=C32)[C@H](O)[C@@H]1O
- H(+) (MNXM1; mnx:PROTON), H, charge 1, SMILES [H+]
- ATP (MNXM3; chebi:30616), C10H12N5O13P3, charge -4, SMILES NC1=NC=NC2=C1N=CN2[C@@H]1O[C@H](COP(=O)([O-])OP(=O)([O-])OP(=O)([O-])[O-])[C@@H](O)[C@H]1O
- (R)-pantoate (MNXM593; chebi:15980), C6H11O4, charge -1, SMILES CC(C)(CO)[C@@H](O)C(=O)[O-]

The same reaction in each source database:
- SABIO-RK: ATP + D-Pantoate = Diphosphate + Pantoyl adenylate

Names: pantoate--beta-alanine ligase (AMP-forming)
EC numbers: 6.3.2.1 (pantoate--beta-alanine ligase (AMP-forming))
Source identifiers: SABIO-RK 7238
MetaNetX MNXR133310
